Organism: Homo sapiens

Receptors in cell-cell communication lists:
- GNAI2 (Guanine nucleotide-binding protein G(i) subunit alpha-2): listed by Baccin 2019 (via LIANA), OmniPath ligrecextra; most lists have ligand and receptor the other way round; PMID 8552586, 17891229
- ADORA1 (Adenosine receptor A1): listed by Cellinker (via LIANA)
- CALR (Calreticulin): listed by Cellinker (via LIANA); most lists have ligand and receptor the other way round
- SYT1 (Synaptotagmin-1): listed by Cellinker (via LIANA)

Ligand: TSHR
Protein name: Thyrotropin receptor